Organism: Homo sapiens
Modification: phosphorylation

Substrates and sites (the sources may list a subunit or partner of the modifying enzyme):
- CDC25B: Ser169 [KEA, PhosphoSite, SIGNOR, dbPTM, phosphoELM; PMID 15908796]; Ser219 [SIGNOR; PMID 12400006]; Ser280 [KEA; PMID 12400006]; Ser307 [KEA; PMID 12400006]; Ser321 [HPRD, KEA, PhosphoSite; PMID 12400006]; Ser323 [KEA, PhosphoSite, REACH, dbPTM, phosphoELM; PMID 15629715, 24885567, 11333986, 12400006]
- CDKN1A: Thr55 [PhosphoSite, REACH; PMID 31097688]
- EIF4B: Ser406 [PhosphoSite, REACH, RLIMS-P; PMID 27528663, 34566982]; Ser422 [PhosphoSite]
- EZH2: Ser220 [PhosphoSite, REACH, SIGNOR, Sparser; PMID 31752930, 33308321, 31434700]
- [this protein]: Thr56 [KEA, PhosphoSite; PMID 16216881]; Tyr163 [KEA, PhosphoSite; PMID 16216881]; Thr167 [KEA, PhosphoSite, RLIMS-P, SIGNOR, phosphoELM; PMID 16216881, 23922895, 26431963]; Ser171 [KEA, PhosphoSite, SIGNOR; PMID 16216881]; Ser253 [KEA, PhosphoSite; PMID 16216881]; Ser336 [HPRD, KEA, PhosphoSite, phosphoELM; PMID 16216881]; Ser343 [KEA, PhosphoSite; PMID 16216881]; Ser356 [HPRD, KEA, PhosphoSite, SIGNOR; PMID 16216881]; Tyr367 [PhosphoSite]; Thr387 [PhosphoSite]; Ser391 [KEA, PhosphoSite, SIGNOR; PMID 16216881]; Thr398 [KEA, PhosphoSite, SIGNOR; PMID 16216881]; Ser405 [PhosphoSite]; Ser407 [KEA, PhosphoSite, SIGNOR; PMID 16216881]; Thr409 [PhosphoSite]; Ser431 [HPRD, KEA, PhosphoSite, SIGNOR, phosphoELM; PMID 16216881]; Tyr438 [HPRD, PhosphoSite]; Thr494 [HPRD, KEA, PhosphoSite, SIGNOR; PMID 18691976, 16216881]; Ser505 [HPRD, KEA, PhosphoSite, SIGNOR, phosphoELM; PMID 16216881]; Thr518 [KEA; PMID 18691976]; Ser529 [HPRD, KEA, PhosphoSite, SIGNOR; PMID 16216881]; Thr539 [KEA, PhosphoSite, SIGNOR; PMID 16216881]
- PDPK1: Thr354 [PhosphoSite, REACH, SIGNOR, dbPTM; PMID 24185907, 22544756]
- SMAD2: Ser245 [PhosphoSite]
- SMAD3: Ser204 [PhosphoSite]
- SMAD4: Ser343 [PhosphoSite]
- SMAD7: Thr96 [PhosphoSite]
- TXN: Thr76 [PhosphoSite]

Enzyme: MELK
Protein name: Maternal embryonic leucine zipper kinase